A compound

## Properties
* Sequence: Tyr Gly Gly Phe Leu Arg Arg Gln Phe Lys Val Val Thr
* Type: Peptide
* Organism: Homo sapiens

## Networks
* Neuroactive ligand signaling (nt06544)

## Classification
* Compounds with biological roles > Hormones and transmitters > Peptide hormones > Dynorphin
* Bioactive peptides > Neuropeptides > Endogenous opioid peptide

This compound is Dynorphin B.
KEGG compound C16135
Also called: Rimorphin

## Cross-references
* CAS: 83335-41-5
* PubChem: 47205445
* NIKKAJI: J39.439D
